Pathway figure: Proposed mechanistic pathway linking chronic inflammation, IL-6/CRP signaling, the stress response, and pain perception with neuropsychiatric and prognostic outcomes
Paper: Monomeric [CRP] and CRP-Controlled Stress and Pain Hypersensitization as Novel Predictors of Cognitive Disturbance and AD in Chronic Inflammatory Disease. Mark Slevin, et al. Int J Mol Sci. 2025 Dec;26(23). PMC12692357, F1

Caption: Proposed mechanistic pathway linking chronic inflammation, IL-6/CRP signaling, the stress response, and pain perception with neuropsychiatric and prognostic outcomes. Legend: This flowchart illustrates the signaling associations and hierarchies among chronic inflammation, immune signaling intermediates, neuroendocrine stress responses, and pain sensitivity. Chronic peripheral inflammation, initiated by systemic disease, tissue injury, or immune dysregulation, leads to the upregulation of proinflammatory cytokines, specifically interleukin-6 (IL-6). IL-6 plays a central role in activating the hepatic acute-phase response, resulting in the synthesis and release of C-reactive protein (CRP) by hepatocytes. Elevated CRP levels not only serve as a systemic marker of inflammation but also may contribute to immune cell recruitment and further cytokine activation. Simultaneously, chronic inflammation and immune activation stimulate the hypothalamic–pituitary–adrenal (HPA) axis, triggering the stress response. This leads to increased secretion of cortisol, a glucocorticoid hormone that modulates both immune and central nervous system functions. Although cortisol has anti-inflammatory properties, prolonged or dysregulated HPA activation may result in glucocorticoid resistance, thereby exacerbating inflammation and impairing its ability to suppress excessive oxidative stress and impair feedback control. IL-6, CRP, and cortisol collectively influence central pain processing pathways, enhancing pain sensitivity through oxidative stress and subsequent feedback of NF-κB to generate a stronger immune and proinflammatory environment
